Edem1 (MGI:MGI:2180139)
GO-CAM causal activity model. Organism: Mus musculus.

Annotated activities:
- Edem1 acts causally upstream of or within ERAD pathway [PMID 11375934]
- Edem1 has not alpha-mannosidase activity [PMID 11375934]
Other statements:
- Edem1 (located in endoplasmic reticulum membrane) [PMID 11375934]
- Edem1 (located in endoplasmic reticulum) [GO_REF:0000008]